1-deoxy-D-xylulose 5-phosphate biosynthesis in Clostridium perfringens (strain SM101 / Type A)

Class: Metabolic intermediate biosynthesis

Sub-pathway: 1-deoxy-D-xylulose 5-phosphate from D-glyceraldehyde 3-phosphate and pyruvate
Step 1 of 1: 1-deoxy-D-xylulose-5-phosphate synthase, gene dxs (CPR_1787), UniProt Q0SS05, EC 2.2.1.7
  D-glyceraldehyde 3-phosphate + pyruvate + H(+) = 1-deoxy-D-xylulose 5-phosphate + CO2 [RHEA:12605]
  Cofactors: Mg(2+), thiamine diphosphate
  Function: Catalyzes the acyloin condensation reaction between C atoms 2 and 3 of pyruvate and glyceraldehyde 3-phosphate to yield 1-deoxy-D-xylulose-5-phosphate (DXP).
  Evidence for the pathway: by sequence model
